Organism: Homo sapiens

Regulation collected from pathway and interaction resources:
- RLIM (E3 ubiquitin-protein ligase RLIM) inhibits [this gene product] [BioGRID, DOMINO, HPRD, SIGNOR, SPIKE; PMID 20423330, 11882901, 19117995]
- ATR (Serine/threonine-protein kinase ATR) acts on [this gene product] [SPIKE; PMID 17478428]
- Signalling regulators without a cited paper, each activates [this gene product]: CTNNB1 [Wang]
- Binding partners, no direction known: ATXN1 [HPRD, SPIKE; PMID 16713569]; CTDSP1 [HPRD, SPIKE; PMID 14743429, 16713569]; IDI2 [HINT, HuRI, IntAct; PMID 33961781, 32296183]; ISL1 [HPRD, HuRI; PMID 9452425]; ISL2 [HINT, HuRI; PMID 33961781]; LHX3 [HINT, HPRD, HuRI; PMID 33961781, 12642495]; LHX4 [HINT, HuRI, IntAct; PMID 33961781, 32296183]; LHX6 [HINT, HuRI, IntAct; PMID 33961781, 25416956]; LHX8 [HuRI, IntAct; PMID 25416956]; LHX9 [HINT, HuRI; PMID 33961781]; LMO1 [HINT, HPRD, HuRI, IntAct; PMID 33961781, 9872335, 25416956]; LMO2 [HINT, HPRD, HuRI, IntAct, Lit-BM-17; PMID 21076045, 23831025, 33961781, 12727888, 9391090, 21988832, 25416956, 32296183, 17437998]; LMO3 [HINT, HPRD, HuRI, IntAct, SPIKE; PMID 33961781, 16189514, 20211142, 16713569]; LMO4 [HINT, HPRD, HuRI, IntAct, Lit-BM-17, SPIKE; PMID 12727888, 12925972, 15231748, 9736723, 25416956, 16713569]; LMX1B [HINT, HPRD, IntAct, Lit-BM-17; PMID 12792813, 33961781, 20211142, 32296183, 26186194]; SSBP2 [HINT, HPRD, IntAct, SPIKE; PMID 31892537, 33961781, 16189514, 16713569]; SSBP3 [HINT, HPRD, HuRI, IntAct; PMID 30833792, 33961781, 12381786, 25416956]; SSBP4 [HINT, HPRD, HuRI, IntAct, SPIKE; PMID 33961781, 16189514, 32296183, 16713569]; SYNGAP1 [HINT, IntAct; PMID 36950384, 37207277]; TOLLIP [HPRD, SPIKE; PMID 16189514, 16713569]

Intercellular roles and location: intracellular

Target: LDB1
Identifier: Q86U70
Protein name: LIM domain-binding protein 1